Organism: Pseudomonas fluorescens (strain ATCC BAA-477 / NRRL B-23932 / Pf-5)

Sub-pathway: dimethylallyl diphosphate from (2E)-4-hydroxy-3-methylbutenyl diphosphate
Step 1 of 1: 4-hydroxy-3-methylbut-2-enyl diphosphate reductase, gene ispH (PFL_5318), UniProt Q4K5U7, EC 1.17.7.4
  isopentenyl diphosphate + 2 oxidized [2Fe-2S]-[ferredoxin] + H2O = (2E)-4-hydroxy-3-methylbut-2-enyl diphosphate + 2 reduced [2Fe-2S]-[ferredoxin] + 2 H(+) [RHEA:24488]
  dimethylallyl diphosphate + 2 oxidized [2Fe-2S]-[ferredoxin] + H2O = (2E)-4-hydroxy-3-methylbut-2-enyl diphosphate + 2 reduced [2Fe-2S]-[ferredoxin] + 2 H(+) [RHEA:24825]
  Cofactors: [4Fe-4S] cluster
  Function: Catalyzes the conversion of 1-hydroxy-2-methyl-2-(E)-butenyl 4-diphosphate (HMBPP) into a mixture of isopentenyl diphosphate (IPP) and dimethylallyl diphosphate (DMAPP). Acts in the terminal step of the DOXP/MEP pathway for isoprenoid precursor biosynthesis.
  Evidence for the pathway: by sequence model

Pathway: dimethylallyl diphosphate biosynthesis (isoprenoid biosynthesis) in Pseudomonas fluorescens (strain ATCC BAA-477 / NRRL B-23932 / Pf-5).
